FnrN regulon
Roseobacter sp. MED193, RegPrecise 3

Biological process: Oxidative stress response; Nitrogen fixation
Effector: Oxygen
Regulator family: CRP
Regulator locus tag: MED193_11238
Regulog: FnrN - Rhodobacterales
Regulator type: Transcription factor
Regulation mode: activator (repressor)
Size: 17 genes in 7 operons
Method: comparative genomics reconstruction; positions are relative to the first gene's start codon

Regulated operons:
Operon uspA
  Site: GCATTGATCTGCATCAAGAC at -114 (score 5.5)
  uspA (MED193_11233): Predicted universal stress protein UspA
Operon hemA
  Site: TATTTGACCTGTATCAAAGT at -162 (score 5.4)
  hemA (MED193_21064): 5-aminolevulinate synthase (EC 2.3.1.37)
Operon ctaC-ctaB-ctaX-ctaG-ctaE
  Site: TTTTTGATCTAAATCAAGAA at -178 (score 5.4)
  ctaC (MED193_08963): Cytochrome c oxidase polypeptide II (EC 1.9.3.1)
  ctaB (MED193_08958): Heme O synthase, protoheme IX farnesyltransferase (EC 2.5.1.-) COX10-CtaB
  ctaX (MED193_08953): Hypothetical protein in cta gene cluster
  ctaG (MED193_08948): Cytochrome oxidase biogenesis protein Cox11-CtaG, copper delivery to Cox1
  ctaE (MED193_08943): Cytochrome c oxidase polypeptide III (EC 1.9.3.1)
Operon ccoG-ccoH-ccoI-ccoS
  Site: TTTTTGATCCACGTCAAAGA at -180 (score 5.4)
  ccoG (MED193_11193): Type cbb3 cytochrome oxidase biogenesis protein CcoG, involved in Cu oxidation
  ccoH (MED193_11188): Type cbb3 cytochrome oxidase biogenesis protein CcoH
  ccoI (MED193_11183): Type cbb3 cytochrome oxidase biogenesis protein CcoI; Copper-translocating P-type ATPase (EC 3.6.3.4)
  ccoS (MED193_11178): Type cbb3 cytochrome oxidase biogenesis protein CcoS, involved in heme b insertion
Operon ccoN-ccoO-ccoQ-ccoP
  Site: GTCTTGATGCAGATCAATGC at -93 (score 5.5)
  ccoN (MED193_11228): Cytochrome c oxidase subunit CcoN (EC 1.9.3.1)
  ccoO (MED193_11223): Cytochrome c oxidase subunit CcoO (EC 1.9.3.1)
  ccoQ (MED193_11218): Cytochrome c oxidase subunit CcoQ (EC 1.9.3.1)
  ccoP (MED193_11213): Cytochrome c oxidase subunit CcoP (EC 1.9.3.1)
Operon ctaD
  Site: ATCTTGATCCAGATCAAACT at -122 (score 5.6)
  ctaD (MED193_08728): Cytochrome c oxidase polypeptide I (EC 1.9.3.1)
Operon fnrN
  Site: ACTTTGACTTGGATCAAACG at -29 (score 5.3)
  fnrN (MED193_11238): Nitrogen fixation and oxygen response transcriptional regulator FnrN, Crp family
